O(3)-[beta-D-galactosyl-(1->3)-N-acetyl-alpha-D-galactosaminyl]-L-seryl-[protein] (cpd42585) in ModelSEED biochemistry

Formed in:
- UDP-D-galactopyranose + 3-O-[N-acetyl-alpha-D-galactosaminyl]-L-seryl-[protein] <=> UDP + H+ + O(3)-[beta-D-galactosyl-(1->3)-N-acetyl-alpha-D-galactosaminyl]-L-seryl-[protein] (rxn54046)
Consumed in:
- H2O + O(3)-[beta-D-galactosyl-(1->3)-N-acetyl-alpha-D-galactosaminyl]-L-seryl-[protein] <=> beta-D-Galactopyranosyl-(1->3)-N-acetyl-D-galactosamine + L-seryl-[protein] (rxn49985)
- CMP-N-acetylneuraminate + O(3)-[beta-D-galactosyl-(1->3)-N-acetyl-alpha-D-galactosaminyl]-L-seryl-[protein] <=> CMP + H+ + 3-O-[N-acetyl-alpha-neuraminyl-(2->3)-beta-D-galactosyl-(1->3)-N-acetyl-alpha-D-galactosaminyl]-L-seryl-[protein] (rxn54047)
- UDP-N-acetylglucosamine + O(3)-[beta-D-galactosyl-(1->3)-N-acetyl-alpha-D-galactosaminyl]-L-seryl-[protein] <=> UDP + H+ + 3-O-{beta-D-galactosyl-(1->3)-[N-acetyl-beta-D-glucosaminyl-(1->6)]-N-acetyl-alpha-D-galactosaminyl}-L-seryl-[protein] (rxn54049)